A pathway from the genome to metabolic disorder and cardiovascular disease through metabolomics and the risk factors
Genome analysis and pleiotropy assessment using causal networks with loss of function mutation and metabolomics. Azam Yazdani, et al. BMC Genomics. 2019;20:395. PMC6528192, Fig. 7

A pathway from the genome to metabolic disorder and cardiovascular disease through metabolomics and the risk factors. Yellow represents metabolites. Red indicates risk factors of cardiovascular disease and components of metabolic disorder. Abbreviations: TG: Triglycerides, EPA: Eicosapentaenoate, EH: Essential Hypertension, Docosapentaenoyl-G: Docosapentaenoyl-Glycerophosphocholine

Candidate Homo sapiens genes, from OCR of the figure and alias matching: TG, KIAA1755
